A lipid-related gene of Mus musculus (LIPID MAPS Proteome Database).

EC Number: 2.7.1.22
Catalytic Activity: ATP + 1-(beta-D-ribofuranosyl)-nicotinamide = ADP + beta-nicotinamide D-ribonucleotide.
Catalytic Activity: ATP + beta-D-ribosylnicotinate = ADP + nicotinate beta-D-ribonucleotide.
Function: Catalyzes the phosphorylation of nicotinamide riboside (NR) and nicotinic acid riboside (NaR) to form nicotinamide mononucleotide (NMN) and nicotinic acid mononucleotide (NaMN). Reduces laminin matrix deposition and cell adhesion to laminin, but not to fibronectin. Involved in the regulation of PXN at the protein level and of PXN tyrosine phosphorylation. May play a role in the regulation of terminal myogenesis (By similarity). {ECO:0000250}.
Induction: Down-regulated during myoblast differentiation. {ECO:0000269 PubMed:10613898}.
Pathway: Cofactor biosynthesis; NAD(+) biosynthesis.
Similarity: Belongs to the uridine kinase family. NRK subfamily. {ECO:0000305}.
Subunit: Monomer (By similarity). Interacts with ITGB1 alone or when associated with alpha-7, but not with alpha-5. {ECO:0000250}.
Tissue Specificity: Expressed in skeletal muscle (at protein level). {ECO:0000269 PubMed:10613898}.
KEGG pathways: Metabolic pathways; Nicotinate and nicotinamide metabolism
BioCyc pathways: salvage pathway III
GO function: ATP binding (IEA); metal ion binding (IEA)
GO process: athwayPNAD biosynthetic process (IEA); negative regulation of myoblast differentiation (IDA)
GO component: intracellular (IPI); Fribosylnicotinamide kinase activity (IEA)
Domains: P-loop containing nucleoside triphosphate hydrolase

This is Nmrk2, nicotinamide riboside kinase 2 (Mus musculus).